Target: melanoma cell adhesion molecule
Class: protein
Family: Immunoglobulin C2-set domain-containing proteins
Genes: human MCAM; mouse Mcam; rat Mcam

Ligands:
imaprelimab (antibody, binding, selective; pKd 8.1; human)